MNXR118697: reaction in the MetaNetX namespace

Reaction: caldariellaquinone + 2 e(-) = caldariellaquinol
Not balanced or not checked.
Compounds:
- caldariellaquinone (MNXM10865; chebi:73387), C39H66O2S2, charge 0, SMILES CSC1=C(CCC(C)CCCC(C)CCCC(C)CCCC(C)CCCC(C)CCCC(C)C)C(=O)C2=C(C=CS2)C1=O
- e(-) (MNXM861; chebi:10545)
- caldariellaquinol (MNXM146126; chebi:73388), C39H68O2S2, charge 0, SMILES CSC1=C(CCC(C)CCCC(C)CCCC(C)CCCC(C)CCCC(C)CCCC(C)C)C(O)=C2SC=CC2=C1O

The same reaction in each source database:
- MetaCyc RXN-14451: caldariellaquinone + 2 H+ + 2 E- => caldariellaquinol
- ModelSEED rxn43724: 2 H+ + 2 e- + caldariellaquinone = Caldariellaquinol
